FCRL6
Organism: Homo sapiens
Protein name: Fc receptor-like protein 6

Ligands in cell-cell communication lists:
- NRP2 (Neuropilin-2): listed by Cellinker (via LIANA)